Pathway figure: Integration of oncogenic and tumor suppressor inputs by the GLI code in cancer
Paper: Context-dependent Regulation of the GLI Code in Cancer by HEDGEHOG and Non-HEDGEHOG Signals. Barbara Stecca, et al. J Mol Cell Biol. 2010 Apr;2(2):84-95. PMC2905064, F2
Text mining of the figure suggests these Homo sapiens genes: PTEN, PTCH1, MIR326, REN, NUMB, JUN, MDM2

Caption: Integration of oncogenic and tumor suppressor inputs by the GLI code in cancer. Upon inhibition of PTCH1 function by HH ligands, the repression on SMOH is released, SMOH moves into the primary cilium and activates downstream signaling by stabilizing activating full-length GLI proteins (GLI1) and blocking the production of GLI repressors (GLI3R). The mammalian GLI code includes three proteins. Generally, GLI1 is an activator although it exists in N′ and C′ Δ deleted activator and repressor forms, respectively, GLI2 has activator and C′ Δ repressor functions and GLI3 is a weak activator and its C′ Δ form is a strong repressor. Components of the classical HH pathway are in filled circles, in red for inhibitors and in green for activators. Positive and negative regulators of HH-GLI signaling are in unfilled circles, in blue for the PGF-RTK-RAS-RAF-MEK, PI3K-AKT and JUN pathways, in green for activators and in red for repressors. The color of the arrow is dictated by the final effect on the GLI code: red arrow for a final repressive effect, green arrow for a final activating effect on the GLI code. See text for further details.
